Regulation of RhoA activity
Source: NCI Pathway Interaction Database, through Pathway Commons. Organism: Homo sapiens.
The pairs below are inferred automatically from reactions and complexes. Any citations are for those, not for the pair itself.

Network:
ABR changes the state of RHOA [PMID 1907371, 7479768, 7673236, 7721814, 7753201, 8021274 and 173 more].
Each of ARHGAP4, ARHGAP5, ARHGAP6, ARHGAP8, ARHGAP9, DLC1, MYO9B, OPHN1, SRGAP1 changes the state of RHOA [PMID 7479768, 7673236, 8021274, 8537347, 8649427, 9305890 and 71 more].
Each of ARHGEF10, ARHGEF10L, ARHGEF12, ARHGEF17, ARHGEF18, ARHGEF3, ARHGEF5, ECT2, MCF2L, NET1, OBSCN, TRIO changes the state of RHOA [PMID 1907371, 7479768, 7721814, 7753201, 8276860, 8297393 and 108 more].
ARHGEF2 changes the state of RHOA [PMID 1907371, 7479768, 7721814, 7753201, 8276860, 8297393 and 109 more].
Each of ARHGEF25, DEF6, FARP1, PLEKHG6 changes the state of RHOA [PMID 1907371, 7479768, 7721814, 7753201, 8276860, 8297393 and 102 more].
BCR changes the state of RHOA [PMID 1374684, 1381348, 1907371, 2466336, 2833705, 7479768 and 290 more].
CDKN1B changes the state of RHOA [PMID 1907371, 7479768, 8276860, 8297393, 8352776, 8543060 and 46 more].
MCF2 changes the state of RHOA [PMID 1907371, 7479768, 7721814, 7753201, 8276860, 8297393 and 111 more].
RAP1GDS1 changes the state of RHOA [PMID 1907371, 7479768, 8276860, 8297393, 8352776, 8643598 and 45 more].
VAV1 changes the state of RHOA [PMID 1372019, 1374684, 1381348, 1907371, 2466336, 2833705 and 242 more].
Each of VAV2, VAV3 changes the state of RHOA [PMID 1907371, 7479768, 7721814, 7753201, 8276860, 8297393 and 112 more].
Found in complexes with one another: ARHGDIA, RHOA.
Found in complexes with one another: ARHGDIB, RHOA.
Found in complexes with one another: ARHGDIG, RHOA.

Genes (38): ABR, ARHGAP4, ARHGAP5, ARHGAP6, ARHGAP8, ARHGAP9, ARHGDIA, ARHGDIB, ARHGDIG, ARHGEF10, ARHGEF10L, ARHGEF12, ARHGEF17, ARHGEF18, ARHGEF2, ARHGEF25, ARHGEF3, ARHGEF5, BCR, CDKN1B, DEF6, DLC1, ECT2, FARP1, MCF2, MCF2L, MYO9B, NET1, OBSCN, OPHN1, PLEKHG6, RAP1GDS1, RHOA, SRGAP1, TRIO, VAV1, VAV2, VAV3